EC 2.5.1.55: 3-deoxy-8-phosphooctulonate synthase (BRENDA) (part 1 of 4)
Reaction: phosphoenolpyruvate + D-arabinose 5-phosphate + H2O = 2-dehydro-3-deoxy-D-octonate 8-phosphate + phosphate
Class: Transferases > Transferring alkyl or aryl groups, other than methyl groups > Transferring alkyl or aryl groups, other than methyl groups (only sub-subclass identified to date)
Synonyms: 2-dehydro-3-deoxy-D-octonate-8-phosphate D-arabinose-5-phosphate-lyase (pyruvate-phosphorylating), 2-dehydro-3-deoxyphosphooctonate aldolase, 2-keto-3-deoxy-8-phosphooctonic acid synthetase, 2-keto-3-deoxy-8-phosphooctonic synthetase, 3-deoxy-D-manno-2-octulosonate-8-phosphate synthase, 3-deoxy-D-manno-2-octulosonate-8-phosphate synthases, 3-deoxy-D-manno-2-octulosonic acid-8-phosphate synthase, 3-deoxy-D-manno-octulosonate 8-phosphate synthase, 3-deoxy-D-manno-octulosonate 8-phosphate synthetase, 3-deoxy-D-manno-octulosonate-8-phosphate synthase, 3-deoxy-D-manno-octulosonic acid 8-phosphate synthase, 3-deoxy-D-mannooctulosonate-8-phosphate synthetase, 3-deoxyoctulosonic 8-phosphate synthetase, 8-phospho-2-dehydro-3-deoxy-D-octonate D-arabinose-5-phosphate-lyase (pyruvate-phosporylating), aldolase, phospho-2-keto-3-deoxyoctonate, AtkdsA1, AtkdsA2, EC 4.1.2.16, KDO-8-P synthase, KDO-8-P synthetase, KDO8-P, Kdo8P synthase, KDO8P synthases, KDO8PS, KDOPS, KDPO synthetase, KdsA, metal-independent 3-deoxy-D-manno-octulosonate 8-phosphate synthase, metal-independent KDO8PS, Phospho-2-dehydro-3-deoxyoctonate aldolase, phospho-2-keto-3-deoxyoctonate aldolase
BRENDA pathways: CMP-KDO biosynthesis; chorismate metabolism
KEGG pathways: Biosynthesis of secondary metabolites; Lipopolysaccharide biosynthesis; Phenylalanine, tyrosine and tryptophan biosynthesis
MetaCyc pathways: 3-dehydroquinate biosynthesis I; CMP-3-deoxy-D-manno-octulosonate biosynthesis; CMP-8-amino-3,8-dideoxy-D-manno-octulosonate biosynthesis

Levin, D.H.; Racker, E. Condensation of arabinose 5-phosphate and phosphorylenol pyruvate by 2-keto-3-deoxy-8-phosphooctonic acid synthetase (1959), J. Biol. Chem., 234, 2532-2539.
Organisms: Pseudomonas aeruginosa
Substrates and products: phosphoenolpyruvate + D-arabinose 5-phosphate -> 2-dehydro-3-deoxy-D-octonate 8-phosphate + phosphate
Specific activity: 0.038 µmol/min/mg
pH optimum: 7.2
pH range: 6.1-9 (pH 6.1: about 35% of maximal activity, pH 9.0: about 25% of maximal activity)

Levin, D.H.; Racker, E. 2-Keto-3-deoxy-8-phosphooctonic acid synthetase (1966), Methods Enzymol., 8, 216-221.
Organisms: Pseudomonas aeruginosa
Protein: pyocyaneus
Substrates and products: phosphoenolpyruvate + D-arabinose 5-phosphate -> 2-dehydro-3-deoxy-D-octonate 8-phosphate + phosphate (absolute specificity for phosphoenolpyruvate and D-arabinose-5-phosphate)
Inhibitors (-): Co2+ (1 mM, 22% inhibition); Cu2+ (1 mM, 80% inhibition); EDTA; Fe2+ (1 mM, 30% inhibition); Mn2+ (1 mM, 40% inhibition); phosphate; Zn2+ (1 mM, 34% inhibition)
Specific activity: 0.038 µmol/min/mg
Stability: dialysis against 0.01 M Tris-HCl, pH 7.5, containing 0.01 M thioglycerol for 4 h, less than 20% loss of activity

Ray, P. Purification and characterization of 3-deoxy-D-manno-octulosonate 8-phosphate synthetase from Escherichia coli (1980), J. Bacteriol., 141, 635-644.
Organisms: Escherichia coli, Escherichia coli B / ATCC 11303
Substrates and products: phosphoenolpyruvate + D-arabinose 5-phosphate -> 2-dehydro-3-deoxy-D-octonate 8-phosphate + phosphate [Escherichia coli, Escherichia coli B / ATCC 11303]
Metals and ions: Ba2+ (1 mM, 5-10% stimulation) [Escherichia coli]; Fe3+ (1 mM, 5-10% stimulation) [Escherichia coli]; Li+ (1 mM, 5-10% stimulation) [Escherichia coli]; Mg2+ (1 mM, 5-10% stimulation) [Escherichia coli]; Mn2+ (1 mM, 5-10% stimulation) [Escherichia coli]; no metal requirement [Escherichia coli]
Inhibitors (-): Cd2+ [Escherichia coli]; Cu2+ [Escherichia coli]; D-ribose 5-phosphate (weak, competitive) [Escherichia coli]; Hg2+ (reversed by dithiothreitol) [Escherichia coli]; Zn2+ [Escherichia coli]
Ki: 1 mM for D-ribose 5-phosphate (pH 7.3, 37°C) [Escherichia coli]
KM: 0.006 mM for phosphoenolpyruvate (pH 7.3, 37°C) [Escherichia coli]; 0.02 mM for D-arabinose 5-phosphate (pH 7.3, 37°C) [Escherichia coli]
Specific activity: 3.7 µmol/min/mg [Escherichia coli]
Subunits: trimer (3 * 32000, SDS-PAGE) [Escherichia coli]
Molecular weight: 32000 Da (3 * 32000, SDS-PAGE) [Escherichia coli]; 90000 Da (gel filtration, non-denaturing PAGE) [Escherichia coli]
pH optimum: 4-6 (and a second optimum at pH 9.0) [Escherichia coli]; 9 (and a second optimum at pH 4.0-6.0) [Escherichia coli]
Temperature optimum: 45 °C [Escherichia coli]
Thermal stability: 45 °C (15 min, 30% loss of activity) [Escherichia coli]
Stability: dialysis against 10 mM EDTA in 50 mM Tris-HCl buffer, pH 7.3, inactivates [Escherichia coli]

Rick, P.D.; Young, D.A. Isolation and characterization of a temperature-sensitive lethal mutant of Salmonella thyphimurium that is conditionally defective in 3-deoxy-D-manno-octulosonate-8-phosphate synthesis (1982), J. Bacteriol., 150, 447-455.
Organisms: Salmonella enterica subsp. enterica serovar Typhimurium
Protein: parent strain PR122, and mutant strain PR32, a temperature-sensitive lethal mutant that is conditionally defective in 3-deoxy-D-manno-octulosonate-8-phosphate synthesis
Substrates and products: phosphoenolpyruvate + D-arabinose 5-phosphate -> 2-dehydro-3-deoxy-D-octonate 8-phosphate + phosphate
KM: 0.2 mM for D-arabinose 5-phosphate (28°C, parent strain PR122); 0.22 mM for D-arabinose 5-phosphate (37°C, parent strain PR122); 0.23 mM for D-arabinose 5-phosphate (37°C, mutant strain PR32); 0.45 mM for D-arabinose 5-phosphate (42°C, mutant strain PR32); 0.83 mM for D-arabinose 5-phosphate (42°C, parent strain PR122)
Thermal stability: temperature-sensitive lethal mutant of Salmonella thyphimurium that is conditionally defective in 3-deoxy-D-manno-octulosonate-8-phosphate synthesis due to temperature-sensitive phospho-2-dehydro-3-deoxyoctonate aldolase; 37 °C (half-life of enzyme from mutant strain PR32, without D-arabinose-5-phosphate: 4.5 min. Half-life of enzyme from mutant strain PR32, in presence of 13 mM D-arabinose 5-phosphate: 18 min. Half-life of enzyme from parent strain PR122: 31 min); 42 °C (half-life of enzyme from mutant strain PR32, without D-arabinose-5-phosphate: 2.5 min. Half-life of enzyme from mutant strain PR32, in presence of 13 mM D-arabinose 5-phosphate: 9.5 min. Half-life of enzyme from parent strain PR122: 13 min)

Ray, P.H. 3-Deoxy-D-manno-octulosonate-8-phosphate (KDO-8-P) synthase (1982), Methods Enzymol., 83, 525-530.
Organisms: Escherichia coli, Escherichia coli B / ATCC 11303
Natural substrates and products: phosphoenolpyruvate + D-arabinose-5-phosphate + H2O -> 2-dehydro-3-deoxy-D-octonate 8-phosphate + phosphate (the enzyme is involved in KDO biosynthesis before its incorporation into the lipid A precursor) [Escherichia coli, Escherichia coli B / ATCC 11303]
Substrates and products: phosphoenolpyruvate + D-arabinose 5-phosphate -> 2-dehydro-3-deoxy-D-octonate 8-phosphate + phosphate [Escherichia coli, Escherichia coli B / ATCC 11303]
Metals and ions: no metal requirement [Escherichia coli]
Inhibitors (-): 2-Deoxy-2-fluoro-D-arabinoate-5-phosphate [Escherichia coli]; Cd2+ (1 mM) [Escherichia coli]; Cu2+ (1 mM) [Escherichia coli]; D-ribose 5-phosphate [Escherichia coli]; Hg2+ (1 mM) [Escherichia coli]; phosphate [Escherichia coli]; Zn2+ (1 mM) [Escherichia coli]
Ki: 1 mM for D-ribose 5-phosphate (pH 7.3, 37°C) [Escherichia coli]
KM: 0.006 mM for phosphoenolpyruvate [Escherichia coli]; 0.02 mM for D-arabinose 5-phosphate [Escherichia coli]
Specific activity: 3.7 µmol/min/mg [Escherichia coli]
Subunits: trimer (3 * 32000, SDS-PAGE) [Escherichia coli]
Molecular weight: 32000 Da (3 * 32000, SDS-PAGE) [Escherichia coli]; 90000 Da (gel filtration, non-denaturing PAGE) [Escherichia coli]
pH optimum: 4-6 (and a second optimum at pH 9.0) [Escherichia coli]; 9 (and a second optimum at pH 4.0-6.0) [Escherichia coli]
Stability: repeated freezing and thawing causes loss of activity [Escherichia coli]
Storage: -20°C, 50% loss of activity after 14 days [Escherichia coli]; -90°C, 0.1 M potassium phosphate buffer, pH 7.2, stable for up to 1 year [Escherichia coli]

Woisetschläger, M.; Högenauer, G. Cloning and characterization of the gene encoding 3-deoxy-D-manno-octulosonate 8-phosphate synthetase from Escherichia coli (1986), J. Bacteriol., 168, 437-439.
Organisms: Escherichia coli
Substrates and products: phosphoenolpyruvate + D-arabinose 5-phosphate -> 2-dehydro-3-deoxy-D-octonate 8-phosphate + phosphate
Cloning: expression in Salmonella typhimurium

Woisetschlaeger, M.; Hoedl-Neuhofer, A.; Hoegenauer, G. Localization of the kdsA gene with the aid of the physical map of the Escherichia coli chromosome (1988), J. Bacteriol., 170, 5382-5384.
Organisms: Escherichia coli
Natural substrates and products: phosphoenolpyruvate + D-arabinose-5-phosphate + H2O -> 2-dehydro-3-deoxy-D-octonate 8-phosphate + phosphate (key enzyme in the lipopolysaccharide biosynthesis of gram-negative bacteria)
Substrates and products: phosphoenolpyruvate + D-arabinose 5-phosphate -> 2-dehydro-3-deoxy-D-octonate 8-phosphate + phosphate
Cloning: localization of the kdsA gene with the aid of the physical map of the Escherichia coli chromosome

Dotson, G.D.; Nanjappan, P.; Reily, M.D.; Woodward, R.W. Stereochemistry of 3-deoxyoctulosonate 8-phosphate synthase (1993), Biochemistry, 32, 12392-12397.
Organisms: Escherichia coli
Reaction and mechanism: phosphoenolpyruvate + D-arabinose 5-phosphate + H2O = 3-deoxy-D-manno-octulosonate 8-phosphate + phosphate (stereochemistry)
Substrates and products: phosphoenolpyruvate + D-arabinose 5-phosphate -> 2-dehydro-3-deoxy-D-octonate 8-phosphate + phosphate

Liang, P.H.; Lewis, J.; Anderson, K.S. Catalytic mechanism of Kdo8P synthase: transient kinetic studies and evaluation of a putative reaction intermediate (1998), Biochemistry, 37, 1639-16399.
Organisms: Escherichia coli
Protein: overproducing strain DH5alpha (pJU1)
Reaction and mechanism: phosphoenolpyruvate + D-arabinose 5-phosphate + H2O = 3-deoxy-D-manno-octulosonate 8-phosphate + phosphate (reaction pathway involves an acyclic bisphosphate intermediate)
Substrates and products: phosphoenolpyruvate + D-arabinose 5-phosphate -> 2-dehydro-3-deoxy-D-octonate 8-phosphate + phosphate

Wylie, J.L.; Iliffe, E.R.; Wang, L.L.; McClarty, G. Identification, characterization, and developmental regulation of Chlamydia trachomatis 3-deoxy-D-manno-octulosonate (KDO)-8-phosphate synthetase and CMP-KDO synthetase (1997), Infect. Immun., 65, 1527-1530.
Organisms: Chlamydia trachomatis
Substrates and products: phosphoenolpyruvate + D-arabinose 5-phosphate -> 2-dehydro-3-deoxy-D-octonate 8-phosphate + phosphate
Cloning: expression in Escherichia coli

Hedstrom, L.; Abeles, R. 3-Deoxy-D-manno-octulosonate-8-phosphate synthase catalyzes the C-O bond cleavage of phosphoenolpyruvate (1988), Biochem. Biophys. Res. Commun., 157, 816-820.
Organisms: Escherichia coli
Reaction and mechanism: phosphoenolpyruvate + D-arabinose 5-phosphate + H2O = 3-deoxy-D-manno-octulosonate 8-phosphate + phosphate (mechanism)
Substrates and products: phosphoenolpyruvate + D-arabinose 5-phosphate -> 2-dehydro-3-deoxy-D-octonate 8-phosphate + phosphate (irreversible reaction)
Inhibitors (-): Bromopyruvate (phosphoenolpyruvate, but not arabinose-5-phosphate protects)

Tolbert, W.D.; Moll, J.R.; Bauerle, R.; Kretsinger, R.H. Crystallization and preliminary crystallographic studies of 3-deoxy-D-manno-octulosonate-8-phosphate synthase from Escherichia coli (1996), Proteins Struct. Funct. Genet., 24, 407-408.
Organisms: Escherichia coli
Substrates and products: phosphoenolpyruvate + D-arabinose 5-phosphate -> 2-dehydro-3-deoxy-D-octonate 8-phosphate + phosphate

Dotson, G.D.; Dua, R.K.; Clemens, J.C.; Wooten, E.W.; Woodard, R.W. Overproduction and one-step purification of Escherichia coli 3-deoxy-D-manno-octulosonic acid 8-phosphate synthase and oxygen transfer studies during catalysis using isotopic-shifted heteronuclear NMR (1995), J. Biol. Chem., 270, 13698-13705.
Organisms: Escherichia coli
Natural substrates and products: phosphoenolpyruvate + D-arabinose-5-phosphate + H2O -> 2-dehydro-3-deoxy-D-octonate 8-phosphate + phosphate (key enzyme in the lipopolysaccharide biosynthesis of gram-negative bacteria); phosphoenolpyruvate + D-arabinose-5-phosphate + H2O -> 2-dehydro-3-deoxy-D-octonate 8-phosphate + phosphate (the enzyme is involved in KDO biosynthesis before its incorporation into the lipid A precursor)
Substrates and products: phosphoenolpyruvate + D-arabinose 5-phosphate -> 2-dehydro-3-deoxy-D-octonate 8-phosphate + phosphate
Subunits: x * 30842, electrospray mass spectrometry
Molecular weight: 30842 Da (x * 30842, electrospray mass spectrometry)
Purification: one-step purification

Subramaniam, P.S.; Xie, G.; Xia, T.; Jensen, R.A Substrate ambiguity of 3-deoxy-D-manno-octulosonate 8-phosphate synthase from Neisseria gonorrhoeae in the context of its membership in a protein family containing a subset of 3-deoxy-D-arabino-heptulosonate 7-phosphate synthases (1998), J. Bacteriol., 180, 119-127.
Organisms: Neisseria gonorrhoeae
Substrates and products: phosphoenolpyruvate + D-arabinose 5-phosphate -> 2-dehydro-3-deoxy-D-octonate 8-phosphate + phosphate; phosphoenolpyruvate + erythrose 4-phosphate -> 3-deoxy-D-ribo-heptulosonate 7-phosphate; phosphoenolpyruvate + ribose 5-phosphate -> ?

Kohen, A.; Jakob, A.; Baasov, T. Mechanistic studies of 3-deoxy-D-manno-2-octulosonate-8-phosphate synthase from Escherichia coli (1992), Eur. J. Biochem., 208, 443-449.
Organisms: Escherichia coli
Reaction and mechanism: phosphoenolpyruvate + D-arabinose 5-phosphate + H2O = 3-deoxy-D-manno-octulosonate 8-phosphate + phosphate (steady-state kinetic mechanism, where phosphoenolpyruvate binding precedes that of D-arabinose-5-phosphate, followed by the ordered release of phosphate and 3-deoxy-D-manno-2-octulosonate 8-phosphate)
Substrates and products: phosphoenolpyruvate + D-arabinose 5-phosphate -> 2-dehydro-3-deoxy-D-octonate 8-phosphate + phosphate
KM: 0.026 mM for D-arabinose 5-phosphate (pH 7.3, 37°C)

Baasov, T.; Sheffer-Dee-Noor, S.; Kohen, A.; Jakob, A.; Belakhov, V. Catalytic mechanism of 3-deoxy-D-manno-octulosonate-8-phosphate synthase. The use of synthetic analogues to probe the structure of the putative reaction intermediate (1993), Eur. J. Biochem., 217, 991-999.
Organisms: Escherichia coli
Reaction and mechanism: phosphoenolpyruvate + D-arabinose 5-phosphate + H2O = 3-deoxy-D-manno-octulosonate 8-phosphate + phosphate (mechanism); phosphoenolpyruvate + D-arabinose 5-phosphate + H2O = 3-deoxy-D-manno-octulosonate 8-phosphate + phosphate (bisphosphate intermediate formed during the initial step of synthesis may have the pyranose structure with the anomeric phosphate located in the beta-configuration)
Substrates and products: phosphoenolpyruvate + D-arabinose 5-phosphate -> 2-dehydro-3-deoxy-D-octonate 8-phosphate + phosphate
Inhibitors (-): 2,6-Anhydro-3-deoxy-2beta-phosphonylmethyl-8-phosphate-D-glycero-D-talo-octonate (most potent inhibitor)
Ki: 0.6 mM for 2,6-Anhydro-3-deoxy-2beta-phosphonylmethyl-8-phosphate-D-glycero-D-talo-octonate (pH 7.3, 37°C)

Brabetz, W.; Brade, H. Molecular cloning, sequence analysis and functional characterization of the gene kdsA, encoding 3-deoxy-D-manno-2-octulosonate-8-phosphate synthase of Chlamydia psittaci 6BC (1997), Eur. J. Biochem., 244, 66-73.
Organisms: Chlamydia psittaci, Chlamydia psittaci 6BC
Substrates and products: phosphoenolpyruvate + D-arabinose 5-phosphate -> 2-dehydro-3-deoxy-D-octonate 8-phosphate + phosphate [Chlamydia psittaci, Chlamydia psittaci 6BC]
Subunits: x * 30000, SDS-PAGE [Chlamydia psittaci]; x * 29348, calculation from nucleotide sequence [Chlamydia psittaci]
Molecular weight: 29348 Da (x * 29348, calculation from nucleotide sequence) [Chlamydia psittaci]; 30000 Da (x * 30000, SDS-PAGE) [Chlamydia psittaci]
Cloning: expression in Salmonella enterica serovar typhimurium AG701i50 [Chlamydia psittaci]

Doong, R.L.; Ahmad, S.; Jensen, R.A. Higher plants express 3-deoxy-D-manno-octulosonate 8-phosphate synthase (1991), Plant Cell Environ., 14, 113-120.
Organisms: Acinetobacter calcoaceticus, Allium cepa, Cucumis sativus, Daucus carota, Ipomoea batatas, Nicotiana sylvestris, no activity in Malus sp., Solanum tuberosum, Spinacia oleracea, Brassica oleracea
Protein: var. italica [Brassica oleracea]
Substrates and products: phosphoenolpyruvate + D-arabinose 5-phosphate -> 2-dehydro-3-deoxy-D-octonate 8-phosphate + phosphate [Solanum tuberosum, Daucus carota, Cucumis sativus, Brassica oleracea, Allium cepa, Nicotiana sylvestris, Ipomoea batatas]; phosphoenolpyruvate + D-arabinose 5-phosphate -> 2-dehydro-3-deoxy-D-octonate 8-phosphate + phosphate (specific for D-arabinose 5-phosphate) [Acinetobacter calcoaceticus]; phosphoenolpyruvate + D-arabinose 5-phosphate -> 2-dehydro-3-deoxy-D-octonate 8-phosphate + phosphate (irreversible reaction) [Spinacia oleracea]; phosphoenolpyruvate + erythrose 4-phosphate -> 3-deoxy-D-ribo-heptulosonate 7-phosphate [Spinacia oleracea]; phosphoenolpyruvate + erythrose 4-phosphate -> 3-deoxy-D-ribo-heptulosonate 7-phosphate (24% of the activity with D-arabinose 5-phosphate) [Nicotiana sylvestris]; phosphoenolpyruvate + ribose 5-phosphate -> ? [Spinacia oleracea]; phosphoenolpyruvate + ribose 5-phosphate -> ? (7% of the activity with D-arabinose 5-phosphate) [Nicotiana sylvestris]
Metals and ions: no stimulation by divalent cations [Spinacia oleracea]
Inhibitors (-): Co2+ [Acinetobacter calcoaceticus]; Mn2+ [Acinetobacter calcoaceticus]
Source tissue: cell suspension culture (EE cells) [Nicotiana sylvestris]
pH optimum: 6.2 [Spinacia oleracea]
pH range: 5.5-10 (pH 5.5: about 35% of maximal activity, pH 10.0: about 65% of maximal activity, at 50°C) [Spinacia oleracea]
Temperature optimum: 53 °C [Spinacia oleracea]
Temperature range: 37-61 °C (37°C: about 40% of maximal activity, 61°C: about 55% of maximal activity) [Spinacia oleracea]
Thermal stability: 27 °C (unstable in absence of phosphoenolpyruvate) [Spinacia oleracea]; 50 °C (stable in presence of phosphoenolpyruvate) [Spinacia oleracea]

Coutrot, P.; Dumarcay, S.; Finance, C.; Tabyaoui, M.; Grison, C. Investigation of new potent KDO-8-phosphate synthetase inhibitors (1999), Bioorg. Med. Chem. Lett., 9, 949-952.
Organisms: Gram-negative bacteria
Natural substrates and products: phosphoenolpyruvate + D-arabinose-5-phosphate + H2O -> 2-dehydro-3-deoxy-D-octonate 8-phosphate + phosphate (second step in the biosynthesis of 3-deoxy-D-manno-2-octulosonic acid)
Substrates and products: phosphoenolpyruvate + D-arabinose 5-phosphate -> 2-dehydro-3-deoxy-D-octonate 8-phosphate + phosphate
Inhibitors (-): (Z,E)-D-Glucophosphoenolpyruvate (and its carboxylic ester derivatives)

Duewel, H.S.; Radaev, S.; Wang, J.; Woodard, R.W.; Gatti, D.L. Substrate and metal complexes of 3-deoxy-D-manno-octulosonate-8-phosphate synthase from Aquifex aeolicus at 1.9-A resolution. Implications for the condensation mechanism (2001), J. Biol. Chem., 276, 8393-8402.
Organisms: Aquifex aeolicus
Substrates and products: phosphoenolpyruvate + D-arabinose 5-phosphate -> 2-dehydro-3-deoxy-D-octonate 8-phosphate + phosphate
Metals and ions: Cd2+ (in the presence of the metal, the enzyme is asymmetric and appears to alternate catalysis between the active sites located on the other face. In the absence of metal, the asymmetry is lost)
Crystal structure: structure of the metal-free and Cd2+ forms of the enzyme are determined in the uncomplexed state and in complex with various combinations of phosphoenolpyruvate, arabinose 5-phosphate and erythrose 4-phosphate

Radaev, S.; Dastidar, P.; Patel, M.; Woodard, R.W.; Gatti, D.L. Structure and mechanism of 3-deoxy-D-manno-octulosonate 8-phosphate synthase (2000), J. Biol. Chem., 275, 9476-9484.
Organisms: Escherichia coli
Protein: kdsA (P0A715)
Reaction and mechanism: phosphoenolpyruvate + D-arabinose 5-phosphate + H2O = 3-deoxy-D-manno-octulosonate 8-phosphate + phosphate (the synthesis of 2-dehydro-3-deoxy-D-octonate 8-phosphate proceeds through the formation of a linear rather than a cyclic intermediate)
Natural substrates and products: phosphoenolpyruvate + D-arabinose-5-phosphate + H2O -> 2-dehydro-3-deoxy-D-octonate 8-phosphate + phosphate (2-dehydro-3-deoxy-D-octonate 8-phosphate is the phosphorylated precursor of 3-deoxy-D-manno-octulosonate, an essential sugar of the liposaccharide of gram-negative bacteria)
Substrates and products: phosphoenolpyruvate + D-arabinose 5-phosphate -> 2-dehydro-3-deoxy-D-octonate 8-phosphate + phosphate
Subunits: tetramer (the enzyme is a homotetramer in which each monomer has the fold of a (beta/alpha)8 barrel)
Crystal structure: crystallization is performed by vapor diffusion in hanging drops

Birck, M.R.; Woodard, R.W. Aquifex aeolicus 3-Deoxy-D-manno-2-octulosonic acid 8-phosphate synthase: A new class of KDO 8-P synthase? (2001), J. Mol. Evol., 52, 205-214.
Organisms: Actinobacillus pleuropneumoniae, Aggregatibacter actinomycetemcomitans, Arabidopsis thaliana, Bordetella bronchiseptica, Bordetella pertussis, Campylobacter jejuni, Caulobacter vibrioides, Chlorobaculum tepidum, Klebsiella pneumoniae, Pasteurella multocida, Pisum sativum, Porphyromonas gingivalis, Salmonella enterica subsp. enterica serovar Typhi, Shewanella putrefaciens, Vibrio cholerae serotype O1, Yersinia pestis, Aquifex aeolicus, Chlamydia pneumoniae, Chlamydia psittaci, Chlamydia trachomatis, Escherichia coli, Haemophilus influenzae, Helicobacter pylori, Mannheimia haemolytica, Neisseria gonorrhoeae, Neisseria meningitidis, Pseudomonas aeruginosa, Rickettsia prowazekii
Protein: kdsA (O68662) [Actinobacillus pleuropneumoniae]; kdsA (O66496) [Aquifex aeolicus]; kdsA (Q9Z7I4) [Chlamydia pneumoniae]; kdsA (Q46225) [Chlamydia psittaci]; kdsA (P0CD74) [Chlamydia trachomatis]; kdsA (P0A715) [Escherichia coli]; kdsA (P45251) [Haemophilus influenzae]; kdsA (Q9ZN55) (26695; kdsA (Q9ZN55): J99) [Helicobacter pylori]; kdsA (P95514) [Mannheimia haemolytica]; aroG (Q9XB02) [Neisseria gonorrhoeae]; aroG (Q9XAZ3) [Neisseria meningitidis]; kdsA (Q9ZFK4) [Pseudomonas aeruginosa]; kdsA (Q9ZE84) [Rickettsia prowazekii]
Natural substrates and products: phosphoenolpyruvate + D-arabinose-5-phosphate + H2O -> 2-dehydro-3-deoxy-D-octonate 8-phosphate + phosphate (the enzyme catalyzes the first commited step in the production of 2-dehydro-3-deoxy-D-octonate, an integral part of the inner core region of the lipopolysaccharide layer in Gram-negative bacteria) [Aquifex aeolicus]
Substrates and products: phosphoenolpyruvate + D-arabinose 5-phosphate -> 2-dehydro-3-deoxy-D-octonate 8-phosphate + phosphate [Pisum sativum, Arabidopsis thaliana, Bordetella bronchiseptica, Klebsiella pneumoniae, Helicobacter pylori, Yersinia pestis, Caulobacter vibrioides, Salmonella enterica subsp. enterica serovar Typhi, Porphyromonas gingivalis, Vibrio cholerae serotype O1, Bordetella pertussis, Aggregatibacter actinomycetemcomitans, Chlorobaculum tepidum, Aquifex aeolicus, Campylobacter jejuni, Shewanella putrefaciens, Pasteurella multocida, Actinobacillus pleuropneumoniae, Chlamydia pneumoniae, Chlamydia psittaci, Chlamydia trachomatis, Escherichia coli, Haemophilus influenzae, Neisseria gonorrhoeae, Neisseria meningitidis, Mannheimia haemolytica, Pseudomonas aeruginosa, Rickettsia prowazekii]
Inhibitors (-): 1,10-phenanthroline [Aquifex aeolicus, Chlamydia psittaci, Helicobacter pylori]; dipicolinic acid [Chlamydia psittaci]; EDTA [Aquifex aeolicus, Chlamydia psittaci, Helicobacter pylori]
kcat: 0.095 s-1 for phosphoenolpyruvate [Helicobacter pylori]; 0.333 s-1 for phosphoenolpyruvate [Helicobacter pylori]; 0.333 s-1 for D-arabinose 5-phosphate [Helicobacter pylori]
Cloning: expression in Escherichia coli [Chlamydia psittaci]

Asojo, O.; Friedman, J.; Adir, N.; Belokhov, V.; Shonam, Y.; Baasov, T. Crystal structures of KDOP synthase in its binary complexes with the substrate phosphoenolpyruvate and with a mechanism-based inhibitor (2001), Biochemistry, 40, 6326-6334.
Organisms: Escherichia coli
Protein: kdsA (P0A715)
Substrates and products: phosphoenolpyruvate + D-arabinose 5-phosphate -> 2-dehydro-3-deoxy-D-octonate 8-phosphate + phosphate
Crystal structure: crystals are grown at 23°C by vapor diffusion in hanging drops, crystal structures of the enzyme in its binary complexes with the substrate phosphoenolpyruvate and with a mechanism-based inhibitor

Krosky, D.J.; Alm, R.; Berg, M.; Carmel, G.; Tummino, P.J.; Xu, B.; Yang, W. Helicobacter pylori 3-deoxy-D-manno-octulosonate-8-phosphate (KDO-8-P) synthase is a zinc-metalloenzyme (2002), Biochim. Biophys. Acta, 1594, 297-306.
Organisms: Escherichia coli, Helicobacter pylori
Protein: J99 [Helicobacter pylori]
Substrates and products: phosphoenolpyruvate + D-arabinose 5-phosphate -> 2-dehydro-3-deoxy-D-octonate 8-phosphate + phosphate [Escherichia coli, Helicobacter pylori]
Metals and ions: Cd2+ (the Zn2+ in the enzyme can be quantitatively replaced by Cd2+ which increases the observed turnover number and decreases the apparent Km-value for D-arabinose-5-phosphate by 6.5fold) [Helicobacter pylori]; Co2+ (stimulates) [Helicobacter pylori]; Cu2+ (inhibits at high concentrations, stimulates below 0.001 mM) [Helicobacter pylori]; Zn2+ (the enzyme contains one mol of Zn per monomer, apoenzyme is catalytically inactive) [Helicobacter pylori]
Activators (+): EDTA (1 mM, 40% stimulation) [Escherichia coli]
Inhibitors (-): 1,10-phenanthroline [Escherichia coli]; 1,10-phenanthroline (IC50: 0.0293 mM) [Helicobacter pylori]; 2,6-pyridine dicarboxylic acid (IC50: 0.0422) [Helicobacter pylori]; Cu2+ [Escherichia coli]; Cu2+ (activity is enhanced below 0.001 mM, inhibitory at higher concentrations) [Helicobacter pylori]; EDTA [Escherichia coli]; EDTA (IC50: 0.212 mM) [Helicobacter pylori]; Zn2+ [Escherichia coli]; Zn2+ (mild inhibitor at higher concentrations) [Helicobacter pylori]
IC50: 0.0293 mM for 1,10-phenanthroline (IC50: 0.0293 mM) [Helicobacter pylori]; 0.0422 mM for 2,6-pyridine dicarboxylic acid (IC50: 0.0422 mM) [Helicobacter pylori]; 0.212 mM for EDTA (IC50: 0.212 mM) [Helicobacter pylori]
KM: 0.00443 mM for phosphoenolpyruvate (pH 6.5, 25°C) [Escherichia coli]; 0.00593 mM for D-arabinose 5-phosphate (pH 6.5, 25°C, Cd2+-enzyme) [Helicobacter pylori]; 0.00648 mM for phosphoenolpyruvate (pH 6.5, 25°C, Cd2+-enzyme) [Helicobacter pylori]; 0.0075 mM for phosphoenolpyruvate (pH 6.5, 25°C, Zn2+-enzyme) [Helicobacter pylori]; 0.00773 mM for D-arabinose 5-phosphate (pH 6.5, 25°C) [Escherichia coli]; 0.0385 mM for D-arabinose 5-phosphate (pH 6.5, 25°C, Zn2+-enzyme) [Helicobacter pylori]
kcat: 0.49 s-1 for phosphoenolpyruvate (pH 6.5, 25°C, Zn2+-enzyme) [Helicobacter pylori]; 0.49 s-1 for D-arabinose 5-phosphate (pH 6.5, 25°C, Zn2+-enzyme) [Helicobacter pylori]; 1.08 s-1 for phosphoenolpyruvate (pH 6.5, 25°C, Cd2+-enzyme) [Helicobacter pylori]; 1.08 s-1 for D-arabinose 5-phosphate (pH 6.5, 25°C, Cd2+-enzyme) [Helicobacter pylori]; 5.31 s-1 for phosphoenolpyruvate (pH 6.5, 25°C) [Escherichia coli]; 5.31 s-1 for D-arabinose 5-phosphate (pH 6.5, 25°C) [Escherichia coli]
Cloning: expression in Escherichia coli [Helicobacter pylori]

Wang, J.; Duewel, H.S.; Stuckey, J.A.; Woodard, R.W.; Gatti, D.L. Function of His185 in Aquifex aeolicus 3-deoxy-D-manno-octulosonate 8-phosphate synthase (2002), J. Mol. Biol., 324, 205-214.
Organisms: Aquifex aeolicus
Protein: kdsA (O66496)
Substrates and products: phosphoenolpyruvate + D-arabinose 5-phosphate -> 2-dehydro-3-deoxy-D-octonate 8-phosphate + phosphate (His185 is necessary for the correct binding of phosphoenolpyruvate and of a catalytic water molecule)
Metals and ions: Cd2+ (the enzyme is most active when the endogenous metal is removed by incubation with EDTA and replaced with Cd2+); Fe2+ (wild-type enzyme contains Zn2+ and Fe2+ with the ratio Zn2+/Fe2+ ranging from 1 to 2 in different preparations. Mutation H185G decreases the ability of the enzyme to bind Fe2+, but not Zn2+. Maximal activity, about 8-10% of the wild-type activity is obtained when the native metal is replaced with Cd2+); Zn2+ (wild-type enzyme contains Zn2+ and Fe2+ with the ratio Zn2+/Fe2+ ranging from 1 to 2 in different preparations)
Variants: H185G (mutation decreases the affinity of the enzyme to bind Fe2+, but not Zn2+. Maximal activity, about 8-10% of the wild-type activity is obtained when the native metal is replaced with Cd2+)

Sheflyan, G.Y.; Sundaram, A.K.; Taylor, W.P.; Woodard, R.W. Substrate ambiguity of 3-deoxy-D-manno-octulosonate 8-phosphate synthase from Neisseria gonorrhoeae revisited (2000), J. Bacteriol., 182, 5005-5008.
Organisms: Neisseria gonorrhoeae
Substrates and products: phosphoenolpyruvate + D-arabinose 5-phosphate -> 2-dehydro-3-deoxy-D-octonate 8-phosphate + phosphate; phosphoenolpyruvate + erythrose 4-phosphate -> 3-deoxy-D-ribo-heptulosonate 7-phosphate (the enzyme does not catalyze the condensation of D-erythrose 4-phosphate and phosphoenolpyruvate to form 3-deoxy-D-ribo-heptulosonate 7-phosphate)
Metals and ions: no metal requirement
Inhibitors (-): EDTA (no inhibition)
KM: 0.0031 mM for phosphoenolpyruvate (pH 7.4, 37°C); 0.0085 mM for D-arabinose 5-phosphate (pH 7.4, 37°C)
kcat: 1 s-1 for phosphoenolpyruvate (pH 7.4, 37°C); 1 s-1 for D-arabinose 5-phosphate (pH 7.4, 37°C)

Taylor, W.P.; Sheflyan, G.Y.; Woodard, R.W. A single point mutation in 3-deoxy-D-manno-octulosonate-8-phosphate synthase is responsible for temperature sensitivity in a mutant strain of Salmonella typhimurium (2000), J. Biol. Chem., 275, 32141-32146.
Organisms: Salmonella enterica subsp. enterica serovar Typhimurium
Protein: wild-type strain AG701 and temperature-sensitive strain AG701i50
Substrates and products: phosphoenolpyruvate + D-arabinose 5-phosphate -> 2-dehydro-3-deoxy-D-octonate 8-phosphate + phosphate
KM: 0.0028 mM for phosphoenolpyruvate (pH 7.4, 25°C, wild-type enzyme); 0.0042 mM for phosphoenolpyruvate (pH 7.4, 37°C, wild-type enzyme); 0.0044 mM for D-arabinose 5-phosphate (pH 7.4, 25°C, wild-type enzyme); 0.0093 mM for D-arabinose 5-phosphate (pH 7.4, 37°C, wild-type enzyme); 0.014 mM for D-arabinose 5-phosphate (pH 7.4, 25°C, mutant enzyme P145S); 0.26 mM for phosphoenolpyruvate (pH 7.4, 25°C, mutant enzyme P145S); 0.28 mM for D-arabinose 5-phosphate (pH 7.4, 37°C, mutant enzyme P145S); 1.65 mM for phosphoenolpyruvate (pH 7.4, 37°C, mutant enzyme P145S)
kcat: 0.72 s-1 for phosphoenolpyruvate (pH 7.4, 25°C, mutant enzyme P145S); 0.74 s-1 for D-arabinose 5-phosphate (pH 7.4, 25°C, mutant enzyme P145S); 1.63 s-1 for D-arabinose 5-phosphate (pH 7.4, 37°C, mutant enzyme P145S); 1.75 s-1 for D-arabinose 5-phosphate (pH 7.4, 25°C, wild-type enzyme); 2.02 s-1 for phosphoenolpyruvate (pH 7.4, 37°C, mutant enzyme P145S); 2.08 s-1 for phosphoenolpyruvate (pH 7.4, 25°C, wild-type enzyme); 5.6 s-1 for D-arabinose 5-phosphate (pH 7.4, 37°C, wild-type enzyme); 6.7 s-1 for phosphoenolpyruvate (pH 7.4, 37°C, wild-type enzyme)
Variants: P145S (natural mutation in the temperature-sensitive strain AG701i50 leads to an increase in Km-value for both substrates, D-arabinose 5-phosphate and phosphoenolpyruvate, this mutant enzyme also has an altered oligomeric state. Reduced activity, about 35% of the wild-type, between 15 and 30°C. Above 30°C the activity of the mutant enzyme decreases dramatically)
Subunits: trimer
Molecular weight: two poorly resolved peaks are detected by gel filtration of the mutant enzyme P145S: 91000 Da and 53000 Da; 97000 Da (wild-type enzyme, gel filtration)
Thermal stability: 37 °C (1 h, wild-type enzyme retains full activity, 50% loss of activity of the mutant enzyme P145S)
Cloning: enzyme from wild-type strain AG701 and temperature-sensitive strain AG701i50 expressed in Escherichia coli
Purification: recombinant enzyme from wild-type strain AG701 and temperature-sensitive strain AG701i50